An enzyme class
Reactions measured:
- H2O + 2-Oxoglutaramate <-> NH3 + 2-Oxoglutarate
- H2O + 2-Oxosuccinamate <-> NH3 + Oxaloacetate
- H2O + Monoamide of a dicarboxylic acid <-> NH3 + Dicarboxylate
- H2O + Amide <-> NH3 + Carboxylate
- Methylamine + Glutaramate <-> NH3 + N-Methyl-glutaramate
- Methylamine + Succinamate <-> NH3 + N-Methyl-succinamate
- Hydroxylamine + Succinamate <-> NH3 + Succinylhydroxamate
- Hydroxylamine + Methyl glutarate <-> Methanol + Glutarylhydroxamate
- Methylamine + gamma-Methyl-alpha-ketoglutarate <-> Methanol + N-Methyl-2-oxoglutaramate
- H2O + gamma-Ethyl-alpha-ketoglutarate <-> Ethanol + 2-Oxoglutarate
- Hydroxylamine + Ethylsuccinate <-> Ethanol + Succinylhydroxamate
- H2O + Ethyl glutarate <-> Ethanol + Glutarate
- Hydroxylamine + Propyl glutarate <-> 1-Propanol + Glutarylhydroxamate
- H2O + Succinylhydroxamate <-> Succinate + Hydroxylamine
- Methylamine + Ethylsuccinate <-> Ethanol + N-Methyl-succinamate
- Hydroxylamine + Glutaramate <-> NH3 + Glutarylhydroxamate
- H2O + Methyl glutarate <-> Methanol + Glutarate
- H2O + Ethylsuccinate <-> Ethanol + Succinate
- Methylamine + Ethyl glutarate <-> Ethanol + N-Methyl-glutaramate
- H2O + Succinamate <-> NH3 + Succinate
- H2O + Glutaramate <-> NH3 + Glutarate
- Methylamine + gamma-Ethyl-alpha-ketoglutarate <-> Ethanol + N-Methyl-2-oxoglutaramate
- Methylamine + 2-Oxoglutaramate <-> NH3 + N-Methyl-2-oxoglutaramate
- H2O + Propyl glutarate <-> Glutarate + 1-Propanol
- H2O + Methylsuccinate <-> Methanol + Succinate
- Hydroxylamine + Methylsuccinate <-> Methanol + Succinylhydroxamate
- Methylamine + Methyl glutarate <-> Methanol + N-Methyl-glutaramate
- H2O + gamma-Methyl-alpha-ketoglutarate <-> Methanol + 2-Oxoglutarate
- Hydroxylamine + Ethyl glutarate <-> Ethanol + Glutarylhydroxamate
- Methylamine + Methylsuccinate <-> Methanol + N-Methyl-succinamate
- H2O + 2-Hydroxysuccinamate <-> NH3 + Malate

EC 3.5.1.3, omega-amidase (SABIO-RK enzyme)
Other names: omega-amidodicarboxylate amidohydrolase; alpha-keto acid-omega-amidase
Class: Hydrolases > Acting on carbon-nitrogen bonds, other than peptide bonds > In linear amides